LSD1-CoREST complex

Organism: Homo sapiens

Subunits
Lysine-specific histone demethylase 1A (KDM1A, UniProt O60341), EC 1.-.-.-. Histone demethylase that demethylates both 'Lys-4' (H3K4me) and 'Lys-9' (H3K9me) of histone H3, thereby acting as a coactivator or a corepressor, depending on the context. Acts by oxidizing the substrate by FAD to generate the corresponding imine that is subsequently hydrolyzed. Acts as a corepressor by mediating demethylation of H3K4me, a specific tag for epigenetic transcriptional activation. Demethylates both mono- (H3K4me1) and di-methylated (H3K4me2) H3K4me. May play a role in the repression of neuronal genes. Alone, it is unable to demethylate H3K4me on nucleosomes and requires the presence of RCOR1/CoREST to achieve such activity. Also acts as a coactivator of androgen receptor (ANDR)-dependent transcription, by being recruited to ANDR target genes and mediating demethylation of H3K9me, a specific tag for epigenetic transcriptional repression. The presence of PRKCB in ANDR-containing complexes, which mediates phosphorylation of 'Thr- 6' of histone H3 (H3T6ph), a specific tag that prevents demethylation H3K4me, prevents H3K4me demethylase activity of KDM1A. Demethylates di-methylated 'Lys-370' of p53/TP53 which prevents interaction of p53/TP53 with TP53BP1 and represses p53/TP53-mediated transcriptional activation. Demethylates and stabilizes the DNA methylase DNMT1. Required for gastrulation during embryogenesis
REST corepressor 1 (RCOR1, UniProt Q9UKL0). Essential component of the BHC complex, a corepressor complex that represses transcription of neuron-specific genes in non-neuronal cells. The BHC complex is recruited at RE1/NRSE sites by REST and acts by deacetylating and demethylating specific sites on histones, thereby acting as a chromatin modifier. In the BHC complex, it serves as a molecular beacon for the recruitment of molecular machinery, including MeCP2 and SUV39H1, that imposes silencing across a chromosomal interval. Plays a central role in demethylation of Lys-4 of histone H3 by promoting demethylase activity of KDM1A on core histones and nucleosomal substrates. It also protects KDM1A from the proteasome. Component of a RCOR/GFI/KDM1A/HDAC complex that suppresses, via histone deacetylase (HDAC) recruitment, a number of genes implicated in multilineage blood cell development and controls hematopoietic differentiation.